Organism: Homo sapiens

Receptors in cell-cell communication lists:
- ADAM12 (Disintegrin and metalloproteinase domain-containing protein 12): listed by Cellinker (via LIANA)
- ADAM23 (Disintegrin and metalloproteinase domain-containing protein 23): listed by Cellinker (via LIANA); most lists have ligand and receptor the other way round
- F2R (Proteinase-activated receptor 1): listed by Cellinker (via LIANA)
- THY1 (Thy-1 membrane glycoprotein): listed by ConnectomeDB2025; inferred from the human pair; PMID 29212879

Ligand: ITGB3
Protein name: Integrin beta-3